Organism: Homo sapiens

Regulation collected from pathway and interaction resources:
Signalling regulators without a cited paper, each inhibits [this gene product]: HSPA5, PSEN1 [KEGG]
Signalling regulators without a cited paper, each activates [this gene product]: IFNG [Wang]
ATF4 (Cyclic AMP-dependent transcription factor ATF-4) induces transcription of [this gene product] [HOCOMOCO, JASPAR, ReMap, SIGNOR, DoRothEA confidence C; PMID 33384352]
QRICH1 (Transcriptional regulator QRICH1) induces transcription of [this gene product] [SIGNOR; PMID 33384352]
STAT1 (Signal transducer and activator of transcription 1-alpha/beta) induces transcription of [this gene product] [ARACNe-GTEx, ENCODE-proximal, ORegAnno, PAZAR, ReMap, DoRothEA confidence A; PMID 8132584]
Binding partners, no direction known: CDH5 [DIP, IntAct; PMID 20010843]; CDK2AP2 [HPRD, SPIKE; PMID 16169070]; MDH2 [HPRD, SPIKE; PMID 16169070]; [this gene product] [DIP, HINT; PMID 17637340, 14671330, 14730354, 16724112, 18180246, 28910573]

Intercellular roles and location: intracellular

Target: WARS1
Identifier: P23381
Protein name: Tryptophan--tRNA ligase, cytoplasmic